TypiCal but DeliCate Ca++re: Dissecting the Essence of Calcium Signaling Network as a Robust Response Coordinator of Versatile Abiotic and Biotic Stimuli in Plants
TypiCal but DeliCate Ca++re: Dissecting the Essence of Calcium Signaling Network as a Robust Response Coordinator of Versatile Abiotic and Biotic Stimuli in Plants. Neelesh Patra, et al. Front Plant Sci. 2021;12:752246. PMC8655846, F1

Illustrative representation of crosstalk among Ca2+signaling components under the salt-stressed condition. During the salt-stressed condition, Na+ is transported into the cytoplasm through different plasma membrane-localized channels leading to a spike in [Ca2+]cyt, which activates SOS pathway and PA-mediated signaling, necessary for extrusion of Na+ from the cytosol to the vacuole and extracellular space and subsequent stress-responsive gene expression for production of osmoprotectants, ROS, nitric oxide, and polyamines. The solid arrow represents direct activation; the dotted arrow represents indirect activation via some intermediates. NCL-Na+/Ca2+exchanger like protein, HKT, high-affinity K+ transport, FER-FERONIA, PCphosphatidylcholine; SOS, salt overlay sensitive; ROS, reactive oxygen species.

Text mining of the figure suggests these Homo sapiens genes: PC, NUCLEOLIN, CBL, FER, CA1, TF
